Curated chemical-gene interactions, Comparative Toxicogenomics Database
Organism: Mus musculus

The compound results in increased expression of protein:
- Ifng, Il17a, Il2, Tnf (PMID 26784856)

Interactions in context:
- the compound inhibits the reaction [[Methionine deficiency co-treated with Choline deficiency] results in increased expression of ADGRE1 protein] (PMID 37023836)
- the compound inhibits the reaction [[Methionine deficiency co-treated with Choline deficiency] results in increased cleavage of CASP1 protein] (PMID 37023836)
- the compound promotes the reaction [Arsenic results in increased expression of GCLM protein] (PMID 38723480)
- the compound inhibits the reaction [[Methionine deficiency co-treated with Choline deficiency] results in increased expression of GPT protein] (PMID 37023836)
- the compound promotes the reaction [Arsenic results in increased expression of HMOX1 protein] (PMID 38723480)
- the compound inhibits the reaction [Lipopolysaccharides results in increased expression of IFNG protein] (PMID 26784856)
- the compound inhibits the reaction [Lipopolysaccharides results in increased expression of IL10 protein] (PMID 26784856)
- the compound inhibits the reaction [[Methionine deficiency co-treated with Choline deficiency] results in increased expression of IL18 protein] (PMID 37023836)
- the compound inhibits the reaction [[Methionine deficiency co-treated with Choline deficiency] results in increased expression of IL1B mRNA] (PMID 37023836)
- the compound inhibits the reaction [[Methionine deficiency co-treated with Choline deficiency] results in increased expression of IL1B protein] (PMID 37023836)
- the compound inhibits the reaction [Lipopolysaccharides results in increased expression of IL6 protein] (PMID 26784856)
- the compound inhibits the reaction [[Methionine deficiency co-treated with Choline deficiency] results in increased expression of IL6 protein] (PMID 37023836)
- the compound inhibits the reaction [[Methionine deficiency co-treated with Choline deficiency] results in increased expression of NFKB1 mRNA] (PMID 37023836)
- the compound inhibits the reaction [[Methionine deficiency co-treated with Choline deficiency] results in increased expression of NLRP3 mRNA] (PMID 37023836)
- the compound promotes the reaction [Arsenic results in increased expression of OGG1 protein] (PMID 38723480)
- the compound inhibits the reaction [[Methionine deficiency co-treated with Choline deficiency] results in increased expression of RELA protein] (PMID 37023836)
- the compound inhibits the reaction [Lipopolysaccharides results in increased expression of TNF protein] (PMID 26784856)
- the compound inhibits the reaction [[Methionine deficiency co-treated with Choline deficiency] results in increased expression of TNF mRNA] (PMID 37023836)
- the compound inhibits the reaction [[Methionine deficiency co-treated with Choline deficiency] results in increased expression of TNF protein] (PMID 37023836)

Effects on cell and tissue processes:
- the compound inhibits the reaction [Lipopolysaccharides results in increased cell population proliferation], in Spleen, B-Lymphocytes, Cells, Cultured (PMID 26784856)
- the compound inhibits the reaction [[[Methionine deficiency co-treated with Choline deficiency] affects cholesterol metabolic process] which results in decreased abundance of Cholesterol, LDL], in Serum (PMID 37023836)
- the compound inhibits the reaction [[Methionine deficiency co-treated with Choline deficiency] results in increased collagen fibril organization], in Liver (PMID 37023836)
- the compound results in increased glucose 6-phosphate metabolic process, in Liver, Hepatocytes, Cells, Cultured (PMID 31974165)
- [the compound results in increased glucose 6-phosphate metabolic process] which results in decreased abundance of Glucose-6-Phosphate, in Liver, Hepatocytes, Cells, Cultured (PMID 31974165)
- the compound inhibits the reaction [[Methionine deficiency co-treated with Choline deficiency] results in increased lipid droplet formation], in Liver (PMID 37023836)
- the compound promotes the reaction [[Arsenic results in increased mRNA methylation] which results in increased abundance of N-methyladenosine], in Lung (PMID 38723480)
- the compound results in increased NADP metabolic process, in Liver, Hepatocytes, Cells, Cultured (PMID 31974165)
- [the compound results in increased NADP metabolic process] which results in increased abundance of NADP, in Liver, Hepatocytes, Cells, Cultured (PMID 31974165)
- the compound results in increased negative regulation of mitotic cell cycle, in Spleen, Cells, Cultured (PMID 26784856)

Compound: rhein (MeSH C020491)
